Exchange and demand reactions in Philaenus spumarius
Subsystem of Ankrah2018 - The cost of metabolic interactions in symbioses between insects and bacteria with reduced genomes spittlebug symbiosis (BioModels MODEL1806250003), a genome-scale metabolic model of Philaenus spumarius. It holds 65 reactions.

Boundary reactions, sulcia, enters the system: ferredoxin (oxidized form 4:2); [4Fe-4S] iron-sulfur cluster; SufSE sulfur acceptor complex; Ubiquinone-8; Ferrocytochrome c.
Boundary reactions, sulcia, leaves the system: Ubiquinol-8; Ferricytochrome c; SufSE with bound sulfur; lipoate (protein bound); ferredoxin (reduced form 4:2).
Boundary reactions, sodalis, enters the system: apoprotein.
Boundary reactions, sodalis, leaves the system: 2-Oxoglutarate; Glycine; lipoate (protein bound); Glycerol; Acetaldehyde; p-Cresol; 4,5-dihydroxy-2,3-pentanedione; Hydrogen peroxide.
Boundary reactions, philaenus, enters the system: Octanoyl-ACP (n-C8:0ACP); Ubiquinone-8; Ferrocytochrome c.
Boundary reactions, philaenus, leaves the system: Ferricytochrome c; Oxidized glutathione; Ubiquinol-8; 6,7-Dihydrobiopterin.
Boundary reactions, extracellular, leaves the system: 5-deoxyribose; 5-Deoxyadenosine; Formate; Glycolaldehyde; S-Adenosyl-4-methylthio-2-oxobutanoate; Methanol; Acetate; 5-Methylthio-D-ribose; CO2.
Boundary reactions, extracellular, both ways: H+; O2; H2O; Fe2+; Phosphate; Sulfate; L-Cystathionine; Ammonium; D-Glucose; Nicotinate D-ribonucleotide; L-Alanine; L-Arginine; L-Asparagine; L-Aspartate; L-Cysteine; L-Glutamate; L-Glutamine; Glycine; L-Histidine; L-Isoleucine; L-Leucine; L-Lysine; L-Methionine; L-Phenylalanine; L-Proline; L-Serine; L-Threonine; L-Tryptophan; L-Tyrosine; L-Valine.